Reaction: L-histidine carboxy-lyase (histamine-forming)
KEGG reaction R01167

Equation:
L-Histidine <=> Histamine + CO2

Compounds:
* CO2 (C00011, CO2)
* L-Histidine (C00135, C6H9N3O2)
* Histamine (C00388, C5H9N3)

Substrate-product pairs:
* L-Histidine / Histamine (RC00299)

Pathways:
* Histidine metabolism (map00340)
* Metabolic pathways (map01100)
* Biosynthesis of secondary metabolites (map01110)

Enzymes:
* histidine decarboxylase (EC 4.1.1.22)

Orthologs:
* histidine decarboxylase (hdc, HDC, K01590): human HDC

Cross-references:
* RHEA: 20843
